fa3coa (cpd11437) in ModelSEED biochemistry

formula C36H61N7O17P3S, charge -3, mass 988.0

Synonyms: Iso-C15:0 CoA  Isopentadecanoyl-CoA

Formed in:
- ATP + CoA + H+ + fa3 <=> PPi + AMP + fa3coa (rxn05249, EC 6.2.1.3)
- CoA + 2 H+ + 13-methyl-tetra-decanoyl-ACP <=> fa3coa + ACP (rxn05453, EC 2.3.1.0)
Consumed in:
- 0.1 Palmitoyl-CoA + 0.03 strcoa + 0.03 Myristoyl-CoA + 0.01 1ag3p_BS + 0.07 fa11coa + 0.17 fa12coa + 0.01 fa1coa + 0.2 fa3coa + 0.34 fa4coa + 0.05 fa6coa <=> CoA + 0.01 1,2-diacyl-sn-glycerol 3-phosphate (rxn05254, EC 2.3.1.51)
- Glycerol-3-phosphate + 0.1 Palmitoyl-CoA + 0.03 strcoa + 0.03 Myristoyl-CoA + 0.07 fa11coa + 0.17 fa12coa + 0.01 fa1coa + 0.2 fa3coa + 0.34 fa4coa + 0.05 fa6coa <=> CoA + 0.84 H+ + 0.01 1ag3p_BS (rxn05269, EC 2.3.1.15)
- Glycerol-3-phosphate + fa3coa <=> CoA + 1-isopentadecanoyl-sn-glycerol 3-phosphate (rxn10208, EC 2.3.1.15)
- fa3coa + 1-isopentadecanoyl-sn-glycerol 3-phosphate <=> CoA + H+ + 1,2-diisopentadecanoyl-sn-glycerol 3-phosphate (rxn10217, EC 2.3.1.51)